Reaction: H(+) (MNXM1) [side 1] + ADP (MNXM40333) [side 1] + phosphate (MNXM9) [side 1] = ATP (MNXM3) [side 1] + H2O (WATER) [side 2]
Mass and charge balanced. Transport between compartments.
Compounds:
- H(+) (MNXM1; mnx:PROTON), H, charge 1, SMILES [H+]
- ADP (MNXM40333; chebi:456216), C10H12N5O10P2, charge -3, SMILES NC1=NC=NC2=C1N=CN2[C@@H]1O[C@H](COP(=O)([O-])OP(=O)([O-])[O-])[C@@H](O)[C@H]1O
- phosphate (MNXM9; chebi:43474), HO4P, charge -2, SMILES [H]OP(=O)([O-])[O-]
- ATP (MNXM3; chebi:30616), C10H12N5O13P3, charge -4, SMILES NC1=NC=NC2=C1N=CN2[C@@H]1O[C@H](COP(=O)([O-])OP(=O)([O-])OP(=O)([O-])[O-])[C@@H](O)[C@H]1O
- H2O (WATER; mnx:WATER), H2O, charge 0, SMILES [H]O[H]

The same reaction in each source database:
- ModelSEED: ADP [outside] + Phosphate [outside] + H+ [outside] = H2O [inside] + ATP [outside]

Names: Mitochondrial ATP Synthase; ATP Synthase; JM_Cre_145; R_REner04_p
EC numbers: 3.6.3.6 (Transferred entry: 7.1.2.1)
Source identifiers: ModelSEED rxn33882, ModelSEED rxn34328
MetaNetX MNXR180401
